Organism: Arabidopsis thaliana
Assembly: Heterotetramer

Components:
- jasmonates (CHEBI:24937), 1 copy
- zinc(2+) (CHEBI:29105), 3 copies
- COI1 (Coronatine-insensitive protein 1, UniProt O04197), 1 copy
- ASK12 (SKP1-like protein 12, UniProt O65674), 1 copy
- CUL1 (Cullin-1, UniProt Q94AH6), 1 copy
- RBX1B (RING-box protein 1b, UniProt Q9M2B0), 1 copy

EC: 2.3.2.27
Evidence: biological system reconstruction evidence based on inference from background scientific knowledge used in manual assertion (ECO:0005547)
References: PMID 21554755, PMID 20927106

Complex: SCF(COI1) ubiquitin ligase complex, variant CUL1-RBX1B-ASK12
Complex Portal accession: CPX-1460
Also called: Cullin-Really Interesting New Gene E3 Ligase 1; SCF-COI1 ubiquitin-ligase complex; CRL1 complex; Cullin-RING Ligase 1 complex; Cullin-RING ubiquitin Ligase 1 complex; Cullin-RING E3 ubiquitin ligase 1

SCF(COI1) is a member of the SCF (Skp1-Cullin-F-box) E3 ubiquitin ligase family, which catalyse the last step of ubiquitination cascade, promoting transfer of ubiquitin from an E2 enzyme to form a covalent bond with a substrate lysine. It perceives jasmonate signal and degrades Jasmonate ZIM Domain (JAZ) proteins, which repress the transcription factor MYC2 (Q39204) that binds to cis-acting elements of jasmonate response genes.

Properties: CUL1 is rigid and elongated and functions as a scaffold in the complex. ASK12 binds to the N-terminal Cullin repeat region 1 of CUL1 (CR1) and acts as an adapter recruiting the F-box protein COI1 which binds jasmonate and the substrate JAZ proteins. RBX1B binds to the C-terminal cullin-homology domain of CUL1 (CH) and recruits the E2 enzyme. N-terminal tri-helical F-box motif of COI1 binds to ASK12 via its C-terminal horseshoe-shaped solenoid domain formed by 18 tandem leucine-rich repeats (LRR). The top surface of the COI1 LRR domain has three long intra-repeat loops (loop-2, loop-12 and loop-14) that are involved in hormone and polypeptide substrate binding. The short Glu200-Val220 sequence of JAZ family protein TIFY10A (Q9LMA8) functions as the JAZ1 degron. Inositol pentakisphosphate functions as a cofactor of COI1 and potentiates jasmonate perception by the complex.

Gene Ontology: SCF ubiquitin ligase complex (GO:0019005); jasmonic acid mediated signaling pathway (GO:0009867); response to jasmonic acid (GO:0009753)